Cyclohexanols
Drosophila melanogaster, Comparative Toxicogenomics Database, MeSH D003511

Cyclohexanols binds to protein:
- Or43a (PMID 11481495)
